# Erythropoietin
KEGG drug group DG00177

[Members]
D03231  Epoetin alfa (USAN/INN); Epoetin kappa (INN); Epoetin alfa (genetical recombination) (JP19); Epoetin kappa (genetical recombination) [Epoetin alfa biosimilar 1] (JAN)  <JP/US>
D03232  Epoetin beta (USAN/INN); Epoetin beta (genetical recombination) (JP19)  <JP>
D04032  Epoetin delta (USAN)
D10000  Epoetin epsilon (INN); Epoetin epsilon (genetical recombination) (JAN)
D10846  Epoetin theta (INN)
D10847  Epoetin zeta (INN)

[Comment]
ATC code: B03XA01
